# Repibresib (USAN)
KEGG drug D13101

Properties:
Formula: C20H16N2O3
Exact mass: 332.1161
Mol weight: 332.35

Efficacy:
Antivitiligo, BET inhibitor

Targets:
BRD2
BRD3
BRD4
BRDT

Classification:
Target-based classification of drugs > Protein kinases > Serine/threonine kinases > Other > BRD2
Target-based classification of drugs > Protein kinases > Serine/threonine kinases > Other > BRD3
Target-based classification of drugs > Protein kinases > Serine/threonine kinases > Other > BRD4
Target-based classification of drugs > Protein kinases > Serine/threonine kinases > Other > BRDT

Comment:
Treatment of vitiligo

Cross-references:
CAS: 2523199-93-9
PubChem: 508750771
